Organism: Homo sapiens

Regulation collected from pathway and interaction resources:
1. CUL5+ELOA+ELOB+ELOC+RBX1 complex inhibits [this gene product] [SPIKE; PMID 19920177]
2. NEDD4 (E3 ubiquitin-protein ligase NEDD4) inhibits [this gene product] [SPIKE; PMID 17996703]
3. Signalling regulators without a cited paper, each activates [this gene product]: CCNT1, CCNT2, CDK9, ERCC2, ERCC3, GTF2H1, GTF2H3, GTF2H4, NFIA, NFIB, NFIC, NFIX, SSB [Wang]
4. Binding partners, no direction known: CCDC85B [HPRD, SPIKE; PMID 16189514]; MED19 [HINT, SPIKE; PMID 15175163, 21729782, 17145710]; MED26 [HINT, SPIKE; PMID 15175163, 21729782, 17145710]; NFKBIB [HPRD, NetPath, SPIKE, Wang; PMID 14743216, 17145710]; POLR2A [HINT, HPRD, Wang; PMID 33961781, 9201987]; POLR2B [HINT, HPRD, Wang; PMID 27193682, 30190596, 31110295, 33707221, 33767390, 33961781, 35271311, 9201987]; POLR2C [HINT, HPRD, Wang; PMID 10567706, 27193682, 30190596, 31110295, 33707221, 33767390, 33961781, 35271311, 9201987]; POLR2D [HINT, HPRD, IntAct, Lit-BM-17, Wang; PMID 10567706, 33961781, 21988832]; POLR2E [HINT, HPRD, Wang; PMID 33558764, 33961781, 35271311, 9201987]; POLR2F [HINT, Wang; PMID 33961781, 35271311]; POLR2G [HINT, Wang; PMID 33961781, 9201987]; POLR2H [HINT, HPRD, Wang; PMID 33961781, 35271311, 9201987]; POLR2J [HINT, Wang; PMID 33961781, 35271311]; POLR2K [HINT, Wang; PMID 27193682, 30190596, 31110295, 33335104, 33558764, 33558766, 33674783, 33707221, 33767390, 34671025, 34675218, 34887565, 35271311, 36271492, 37165065]; POLR3A [HINT, Wang; PMID 33961781, 35271311]; POLR3B [HINT, Wang; PMID 33335104, 33558764, 33558766, 33674783, 33961781, 34675218, 35271311, 37165065]; POLR3E [HINT, Wang; PMID 33558764, 33961781, 35271311, 37165065]; POLR3F [HINT, Wang; PMID 33961781, 35271311]; POLR3H [HINT, Wang; PMID 33961781, 35271311]; RPAP1 [HINT, IntAct; PMID 32985767, 33961781, 25416956]

Intercellular roles and location: intracellular
NetPath pathways: Tumor necrosis factor (TNF) alpha

Target: POLR2L
Identifier: P62875
Protein name: DNA-directed RNA polymerases I, II, and III subunit RPABC5